Twinfilin subfamily
Class: enzyme

Members:
- twinfilin actin binding protein 1: TWF1 (twinfilin actin binding protein 1)
- twinfilin actin binding protein 2: TWF2 (twinfilin actin binding protein 2)